volatile esters biosynthesis (during fruit ripening)

Organisms with evidence: Clarkia breweri, Actinidia eriantha, Actinidia chinensis, Actinidia deliciosa
Source: PlantCyc 17.0

Steps:
1. benzoyl-CoA + propan-1-ol => propyl benzoate + coenzyme A (EC 2.3.1.84; RXN-18671)
   no enzyme is linked to this step in the database
2. propanoyl-CoA + ethanol => ethyl propanoate + coenzyme A (EC 2.3.1.84; RXN-18670)
   no enzyme is linked to this step in the database
3. acetyl-CoA + propan-1-ol => propyl acetate + coenzyme A (EC 2.3.1.84; RXN-18669)
   no enzyme is linked to this step in the database
4. propanoyl-CoA + butan-1-ol => butyl propanoate + coenzyme A (EC 2.3.1.84; RXN-18668)
   no enzyme is linked to this step in the database
5. benzoyl-CoA + butan-1-ol => butyl benzoate + coenzyme A (EC 2.3.1.84; RXN-18667)
   no enzyme is linked to this step in the database
6. benzyl alcohol + benzoyl-CoA => benzyl benzoate + coenzyme A (EC 2.3.1.196; RXN-6724)
   enzyme: benzoyl-CoA:benzyl alcohol benzoyltransferase [Petunia x hybrida], encoded by BPBT; evidence: PMID 15286288, 17194766. Note: BPBT, an important enzyme for volatile benzenoid and benzoic acid biosynthesis, is a member of the BAHD family of acyltransferases. Sequence analyses reveal that it has the typical HxxxD domain associated with catalysis in this class of enzymes. Purified recombinant BPBT accepted a wide range of substrates in in vitro reactions. But the relative specific activity was highest for the formation of benzylbenzoate from benzoyl-CoA and benzyl alcohol (19.7 +/-3.4 nkat/mg protein). It also showed roughly 90% of this level of activity when benzyl alcohol was replaced by 2-phenylethanol in the reactions. Reducing BPBT transcript levels led to reduced production of benzylbenzoate and phenylethylbenzoate in petunia flowers confirming the in vivo relevance of this enzyme for volatile benzenoid production. As expected, based on its participation in floral volatile production, transcripts for this enzyme appear to be produced predominantly in the limb of the corolla. In addition, the transcript levels vary in a diurnal pattern that matches the level of BPBT enzyme activity and benzylbenzoate production.
   enzyme: benzoyl-coenzyme A:benzyl alcohol benzoyltransferase [Clarkia breweri], encoded by BEBT; inhibited by Ca2+, Cu2+, Zn2+, Mg2+, Co2+; evidence: PMID 12226525, 9489012, 10588064. Note: The enzyme catalyzing the formation of benzylbenzoate from benzylalcohol and benzoyl Coenzyme A (benzoyl-coenzyme A:benzyl alcohol benzoyltransferase - BEBT) has been identified in Clarkia breweri using BAHD-type (acyltransferase family) protein sequences to screen a Clarkia breweri cDNA library. The obtained cDNA coding for a monomeric enzyme was recombinant expressed in <I<E. coli and its catalytic activity determined. Although BEBT could use a broad variety of substrates, some of them with higher rates than the native substrate benzyl alcohol, the catalytic efficiency (Kcat/Km) revealed the preference of BEBT for benzyl alcohol and benzoyl-coenzyme A. Moreover, benzoylbenzoate is a major volatile in Clarkia breweri and no other volatiles of this compound type have been identified in this plant. BEBT is mainly found in the stigma, which is also the origin of the strongest emission of benzylbenzoate but is also significantly induced by wounding of leaves. It has been shown that the non-scented progenitor Clarkia concinna has the BEAT genes but does not splice out the single intron in the transcripts. When the intron is spliced out the enzyme did not prefer benzyl alcohol as the major substrate, indicating that post-transcriptional mechanisms may be involved in the regulation of BEAT activity.
   enzyme: benzoyltransferase [Actinidia chinensis], encoded by AT16. Note: A cDNA clone was isolated from A. deliciosa tissue and recombinantly expressed in yeast. The encoded gene was named AT16. The recombinant protein which is a BADH acyl transferase was characterized for substrate specificity. The transcript accumulation increased by several folds in ripe ethylene treated and untreated fruits versus unripe fruit. The protein exhibited alcohol acyl transferase activity (AAT) with a strict substrate specificity for benzoyl-coa leading to the formation of volatile esters commonly found in kiwifruit [PMID 21450321].
7. butan-1-ol + acetyl-CoA => butyl acetate + coenzyme A (EC 2.3.1.84; RXN-12362)
   enzyme: alcohol acyltransferase [Actinidia deliciosa], encoded by AT17. Note: A cDNA clone was isolated from A. deliciosa tissue and recombinantly expressed in yeast. The encoded gene was named AT17. The recombinant protein which is BADH acyl transferase was characterized for substrate specificity. The transcript accumulation increased by several folds in ripe ethylene treated and untreated fruits versus unripe fruit. The protein exhibited alcohol acyl transferase activity (AAT) with a broad range of alcohol and acyl-CoA substrates leading to the formation of volatile esters commonly found in kiwifruit [PMID 21450321].
   enzyme: acetyl-CoA:alcohol O-acyltransferase [Actinidia eriantha], encoded by AT9. Note: A cDNA clone was isolated from A. deliciosa tissue and recombinantly expressed in yeast. The encoded gene was named AT9. The recombinant protein which is BADH acyl transferase was characterized or substrate specificity. The transcript accumulation increased by several folds in ripe ethylene treated and untreated versus unripe fruit. The protein exhibited alcohol acyl transferase activity (AAT) with a broad range of alcohol and acyl-CoA substrates leading to the formation of volatile esters commonly found in kiwifruit [PMID 21450321].

Genes (5): BPBT, BEBT, AT16, AT17, AT9

Identifier: PWY-6801
Pathway class: Phenylpropanoid Derivative Biosynthesis; Metabolic Clusters
Expected taxonomic range: Viridiplantae
References: PMID 21450321, 9177311, 20189207

Summary:
The plant hormone ethylene plays an important role in the fruit ripening stages of climacteric fruits. It triggers the formation of complex sets of flavor and aroma volatiles at specific stages of fruit ripening [PMID 9177311]. In kiwi fruits, volatile esters are formed by the action of acyltransferases belonging to BAHD (benzyl alcohol-acetyl-, anthocyanin-O-hydroxy-cinnamoyl-, anthranilate-N-hydroxycinnamoyl/benzoyl-, deacetyl-vindoline) superfamily. The BAHD proteins use Coenzyme A (CoA)-thioesters as acyl donors, and one sub group of alcohol acyltransferases produce volatile esters that are associated with fruity aroma. The alcohol acylation of ripening specific acyltransferases was molecularly analyzed [PMID 21450321]. The fruit ester profiles of the kiwifruit cultivars reach peak levels at the soft end of their eating firmness stage [PMID 9177311]. Methylsulfanyl alkanoate and benzoate esters are part of the volatile profiles of kiwifruit [PMID 20189207]. ethanol is the major alcohol detected in kiwi cultivars and nearly 50% of volatile esters are ethyl esters. About this pathway The changes of volatile profiles in response to ethylene is well researched, and the above pathway documents the volatile ester formation during specific fruit ripening stages. The substrate preferences of the alcohol acyltransferase (AAT) was analyzed and found to be variable in the AAT transcripts of kiwifruit. AT16 possessed benzoyl-CoA:alcohol O-acyltransferase activity and AT9 has an acetyl-CoA:alcohol O-acyltransferase activity. Although ethanol is the main alcohol in ripe kiwifruit, AT16 and AT9 were more reactive with n-butanol as compared to ethanol [PMID 21450321].
